Alkanes (cpd22334) in ModelSEED biochemistry

formula CH3R, charge 0; SMILES *C

Synonyms: -CH3; -Me; Alkan; CH3-; METHYL GROUP; Methylgruppe; a branched alkane; a cresol

MetaCyc Alkanes, Branched-Alkanes, Medium-Chain-Alkanes; ChEBI 18310, 32875

Formed in:
- H+ + RHg <=> Hg2+ + Alkanes (rxn19139, EC 4.99.1.2)
- Very-Long-Chain-Aldehydes <=> CO + Alkanes (rxn20889, EC 4.1.99.5)
- 2 NADPH + O2 + H+ + Long-Chain-Aldehydes <=> H2O + 2 NADP + Formate + Alkanes (rxn23516, EC 4.1.99.5)
- H2O + Long-Chain-Aldehydes <=> Formate + H+ + Alkanes (rxn23528, EC 4.1.99.-)
- Long-Chain-Aldehydes <=> CO + Alkanes (rxn23538, EC 4.1.99.-)
Consumed in:
- Alkanes <=> Secondary-Alcohols (rxn20883)
- Alkanes <=> Long-chain-alcohols (rxn23933)